Tff3
Organism: Mus musculus
Protein name: Trefoil factor 3

Receptors in cell-cell communication lists:
1. Ackr3 (Atypical chemokine receptor 3): listed by ConnectomeDB2025, LIANA mouse consensus; inferred from the human pair; PMID 26780310
2. Cxcr4 (C-X-C chemokine receptor type 4): listed by ConnectomeDB2025, LIANA mouse consensus; inferred from the human pair; PMID 26780310
3. Lingo2 (Leucine-rich repeat and immunoglobulin-like domain-containing nogo receptor-interacting protein 2): listed by ConnectomeDB2025; PMID 31562318